Reaction: (2S)-2,3-dihydroxypropane-1-sulfonate:NAD+ 3-oxidoreductase
KEGG reaction R10719

Equation:
(2S)-2,3-Dihydroxypropane-1-sulfonate + NAD+ <=> (2S)-3-Sulfolactaldehyde + NADH + H+

Compounds:
* NAD+ (C00003, C21H28N7O14P2)
* NADH (C00004, C21H29N7O14P2)
* H+ (C00080, H)
* (2S)-3-Sulfolactaldehyde (C21181, C3H6O5S)
* (2S)-2,3-Dihydroxypropane-1-sulfonate (C22383, C3H8O5S)

Substrate-product pairs:
* NAD+ / NADH (RC00001)
* (2S)-3-Sulfolactaldehyde / (2S)-2,3-Dihydroxypropane-1-sulfonate (RC00099)

Pathways:
* Sulfoquinovose metabolism (map00566)
* Metabolic pathways (map01100)

Modules:
* Sulfoquinovose degradation, sulfoglycolytic Embden-Meyerhof pathway, beta-sulfoquinovose => (S)-DHPS (M01049)

Enzymes:
* sulfolactaldehyde 3-reductase (EC 1.1.1.373)

Orthologs:
* 4-hydroxybutyrate dehydrogenase / sulfolactaldehyde 3-reductase (yihU, K08318): E. coli yihU

Cross-references:
* RHEA: 40514
